Relations of Homo sapiens PPP2CA in HumanCyc, through Pathway Commons
These relations were computed from reaction records, so a cited paper may support only one of the underlying steps.

PPP2CA catalyses a step that precedes the step catalysed by GALNT1 [PMID 7592619, 8690719]; GALNT10; GALNT11; GALNT12; GALNT13; GALNT14; GALNT15; GALNT16; GALNT17; GALNT18; GALNT2; GALNT3; GALNT4; GALNT5; GALNT6; GALNT7; GALNT8; GALNT9; GALNTL6; OGT [PMID 2137449]; SELENOO [PMID 30270044].
PPP2CA is affected by glutathione disulfide(2-) [PMID 12054646].
PPP2CA is in a complex with PPP2R1A [PMID 10681496, 11588171, 12370081, 12506124, 15761952, 18782753]; PPP2R5C.